Mars1 (MGI:MGI:1345633)
Organism: Mus musculus
Type: Gene Ontology causal activity model

Annotated activities:
- Mars1 has methionine-tRNA ligase activity [GO_REF:0000008]
- Mars1 acts causally upstream of or within rRNA transcription [GO_REF:0000008]
- Mars1 acts causally upstream of or within tRNA aminoacylation for protein translation [GO_REF:0000008]
Other statements:
- Mars1 (located in cytoplasm) [GO_REF:0000008]
- Mars1 (located in mitochondrion) [PMID 18614015]
- Mars1 (located in nucleolus) [GO_REF:0000008]